SynGO synapse annotation of Apba2
GO-CAM causal activity model. Organism: Rattus norvegicus.
Rationale: "Fig. 5 Ultrastructural location of Mint2 in motor neuron. Preembedding immunogold-silver labeling shows that Mint2 distributed outside nucleus (a), located in vesicle (b), expressed in axons in myelin and presynapse (c, d)". Experimental description: "Male Sprague Dawley rats (200-250 g) were obtained from Second Military Medical University. Rats were kept under standard housing condition with 12 h light/dark cycle and free to food and water" "The sections were incubated with mouse anti-Mint1 or mouse anti-Mint2 monoclonal antibody respectively (BD Bioscience, California, USA)"
Gene products: Apba2

Annotated activities:
1. activity of Apba2 [electron microscopy, immunodetection assay: PMID 20369384]
   occurs in: presynapse [PMID 20369384]